# B cell receptor (BCR)
Organism: Homo sapiens
Source: NetPath pathway

Members (177):
- AKT1, ATF2, ATP2B4, BANK1, BAX, BCAR1, BCL10, BCL2, BCL2L11, BCL6, BCR, BLK, BLNK, BRAF, BTK, BTLA, CARD11, CASP3, CASP7, CASP9, CBL, CBLB, CCL3, CCL4, CCNA2, CCND2, CCND3, CCNE1, CD19, CD22, CD5, CD72, CD79A, CD79B, CD81, CDK2, CDK4, CDK6, CDK7, CHST15, CHUK, CMTM3, CR2, CREB1, CRK, CRKL, CSK, CTNNB1, CYCS, DAPP1
- DBNL, DNM2, DOK1, DOK3, EIF4EBP1, ELK1, FCGR2B, FOS, FOSB, FOXO1, FOXO3, FYN, GAB1, GAB2, GRB2, GSK3A, GSK3B, GTF2I, HCK, HCLS1, HDAC5, HDAC7, HNRNPK, HRAS, IFITM1, IGHM, IKBKB, IKBKG, INPP5D, ITK, ITPR1, ITPR2, JUN, JUNB, LAT2, LCK, LCP2, LIME1, LYN, MALT1, MAP2K1, MAP2K2, MAP2K6, MAP3K7, MAP4K1, MAPK1, MAPK14, MAPK3, MAPK4, MAPK8
- MAPK9, MAPKAPK2, MEF2C, MNAT1, NCK1, NEDD9, NFATC2, NFATC3, NFKB1, NFKBIA, PDPK1, PDPK2P, PIK3AP1, PIK3CD, PIK3CG, PIK3R1, PIK3R2, PIP4K2A, PIP4K2C, PIP5K1A, PIP5K1B, PIP5K1C, PLCG1, PLCG2, PLEKHA1, PLEKHA2, PPP3CA, PRKCB, PRKCD, PRKCE, PRKCQ, PRKD1, PTEN, PTK2, PTK2B, PTPN11, PTPN18, PTPN6, PTPRC, PTPRJ, RAC1, RAC2, RAF1, RAP1A, RAP2A, RAPGEF1, RAPGEF3, RAPGEF4, RASA1, RASGRP3
- RB1, REL, RELA, RHOA, RPS6, RPS6KA1, RPS6KB1, RRAS2, SH3BP2, SHC1, SLA2, SOS1, SOS2, STAP1, STAT1, STAT3, SYK, TCF3, TCL1A, TEC, TNNT3, VASP, VAV1, VAV2, VAV3, WAS, ZAP70